Pathway figure: Hepcidin regulation through the BMP pathway, demonstrating effects of a functional response to systemic iron status and the dysregulation of proteins resulting in iron overload
Paper: Crosstalk between Iron Metabolism and Erythropoiesis. Huihui Li, et al. Adv Hematol. 2010;2010:605435. PMC2902017, F2
